ANKRD63 (Homo sapiens): relations recorded in Comparative Toxicogenomics Database

ANKRD63 is affected by N(alpha)-methyl-L-tryptophan [PMID 31054353]; S-(1,2-dichlorovinyl)-L-cysteine [PMID 35811015]; iron dichloride [PMID 35984750]; lipopolysaccharide [PMID 35811015]; silicon dioxide [PMID 34973136]; sunitinib [PMID 31533062]; titanium dioxide [PMID 34973136]; triclosan [PMID 30510588].